A biosynthetic gene cluster
Organism: Burkholderia plantarii (NCBI taxon 41899)
Biosynthetic class: NRPS, Type I
Locus: CP002581.1, positions 2124675-2170130
Annotation: completeness unknown, quality questionable.

Genes, in cluster order
BGL_2c16900 (AJK49757.1; 2667 aa, - strand): non-ribosomal peptide synthase. predicted role: biosynthetic; domain order Condensation_LCL - AMP-binding - PCP - Epimerization - TIGR01720 - Condensation_DCL - AMP-binding - PCP
BGL_2c16910 (AJK49758.1; 2839 aa, - strand): non-ribosomal peptide synthase. predicted role: biosynthetic; domain order CAL_domain - PCP - Condensation_LCL - AMP-binding - PCP - Condensation_LCL - AMP-binding - PCP
BGL_2c16920 (AJK49759.1; 352 aa, - strand): hypothetical protein, YqcI and YcgG family. predicted role: biosynthetic; domains GrbE
BGL_2c16930 (AJK49760.1; 478 aa, - strand): hypothetical protein. predicted role: biosynthetic; domains GrbD
BGL_2c16940 (AJK49761.1; 726 aa, - strand): TonB-dependent siderophore receptor. predicted role: transport
BGL_2c16950 (AJK49762.1; 670 aa, - strand): ABC transporter, permease, FecCD family. predicted role: transport
BGL_2c16960 (AJK49763.1; 343 aa, - strand): ABC transporter, substrate binding protein. predicted role: transport
BGL_2c16970 (AJK49764.1; 264 aa, - strand): ABC transporter, ATP-binding protein. predicted role: transport
BGL_2c16980 (AJK49765.1; 1908 aa, - strand): non-ribosomal peptide synthase. predicted role: biosynthetic; domain order Condensation_LCL - AMP-binding - PCP - Epimerization - Thioesterase
BGL_2c16990 (AJK49766.1; 3721 aa, - strand): non-ribosomal peptide synthase. predicted role: biosynthetic; domain order Condensation_LCL - AMP-binding - PCP - Epimerization - TIGR01720 - Condensation_DCL - AMP-binding - PCP - Condensation_LCL - AMP-binding - PCP
BGL_2c17000 (AJK49767.1; 327 aa, - strand): taurine catabolism dioxygenase TauD/TfdA. predicted role: biosynthetic; domain order TauD
BGL_2c17010 (AJK49768.1; 268 aa, - strand): thioesterase type II, NRPS/PKS/S-FAS family. predicted role: biosynthetic, additional; domain order Thioesterase

References: PMID 31276269, doi:10.1002/anie.201906326

This cluster makes plantaribactin (MIBiG BGC0002565).

Compounds
plantaribactin: SMILES CCCCCCCCCCCC(=O)N[C@H](C(=O)N[C@@H](CO)C(=O)N[C@H](CO)C(=O)N[C@H]1CCCNC(=O)[C@@H](CCCN(O)N=O)NC(=O)CNC(=O)[C@H](CCC(N)=O)NC(=O)[C@@H](CCCN(O)N=O)NC1=O)[C@@H](O)C(=O)O; database ids npatlas:NPA025689